Strategies for TAM repolarisation in the TME
Enhancing natural killer cell anti-tumour activity through macrophage manipulation. Natasha Palmer, et al. Front Immunol. 2025;16(NA). PMC12426019, F2

Strategies for TAM repolarisation in the TME. There are various approaches to reprogramme TAMs from an anti-inflammatory, pro-tumour phenotype to a pro-inflammatory, anti-tumour state. Therapeutic strategies include activation of pro-inflammatory-inducing pathways via agents targeting Toll-like receptors (TLRs), and immune checkpoint blockade (e.g., anti-PD-1/PD-L1) to relieve TAM-mediated immunosuppression. The reprogrammed TAMs exhibit enhanced phagocytic activity, antigen presentation, and pro-inflammatory cytokine secretion, contributing to improved anti-tumour immunity

Automatic matches of the figure's words to Homo sapiens gene names (unchecked): TAM, TLR2, TLR4, TLR3, TREM2, MARCO
